MNXR108802: pyrophosphate:microsomal-membrane-protein O-phosphotransferase

Reaction: diphosphate + Microsomal-membrane protein + H(+) = O-Phospho-microsomal-membrane protein + phosphate
Mass and charge balanced.
Compounds:
- diphosphate (MNXM11; chebi:33019), HO7P2, charge -3, SMILES [H]OP(=O)([O-])OP(=O)([O-])[O-]
- Microsomal-membrane protein (MNXM19358; keggC:C03788), C4H6N2O3*2, charge 0, SMILES [*]NC(=O)[C@H](CO)NC([*])=O
- H(+) (MNXM1; mnx:PROTON), H, charge 1, SMILES [H+]
- O-Phospho-microsomal-membrane protein (MNXM93719; keggC:C04391), C4H7N2O6P*2, charge 0, SMILES [*]NC(=O)[C@H](COP(=O)(O)O)NC([*])=O
- phosphate (MNXM9; chebi:43474), HO4P, charge -2, SMILES [H]OP(=O)([O-])[O-]
EC numbers: 2.7.99.1 (triphosphate--protein phosphotransferase)

The same reaction in each source database:
- KEGG R04312 (pyrophosphate:microsomal-membrane-protein O-phosphotransferase): Diphosphate + Microsomal-membrane protein <=> Orthophosphate + O-Phospho-microsomal-membrane protein
- ModelSEED rxn06645 (Pyrophosphate:microsomal-membrane-protein O-phosphotransferase; R04312): PPi + Microsomal-membrane protein = Phosphate + H+ + O-Phospho-microsomal-membrane protein
